# mdm2 (MDM2 proto-oncogene)

Organism: Danio rerio
Source: UbiBrowser, known E3 ligase substrates

E3 family: RING

Substrates (1):
- tp53 (tumor protein p53): PMID 32278060
